The Sea Anemone K+ Channel Blocker Toxin, BcsTx3 (BcsTx3) Family (TC 8.B.19)

Transporter Classification Database family. Class 8: Accessory Factors Involved in Transport; subclass 8.B: Ribosomally synthesized protein/peptide toxins/agonists that target channels and carriers. Superfamily: Huwentoxin Superfamily. 10 transport systems.

8.B.19.1.1  The mature K+ channel blocking toxin, BcsTx3 of 50 aas (Orts et al. 2013).
  Example: BcsTx3 of Bunodosoma caissarum [Animals (Sea anemones)]
  Protein: C0HJC4 - Kappa-actitoxin-Bcs4a - Bunodosoma caissarum (Sea anemone) - Secreted

8.B.19.1.2  Putative pro-toxin of 190 aas
  Example: Toxin precursor of Nematostella vectensis [Animals (see anemones)]
  Protein: v1g239401 (A7RMN1) - Toxin NvePTx1 - Nematostella vectensis (Starlet sea anemone) - 1 TMS

8.B.19.2.1  U1-ctenitoxin Cs1a (CstX-7). Blocks mammalian neuronal L-type (Cav1/CACNA1) high-voltage-activated calcium channels. Causes paralysis in Drosophila. Its insecticidal activity is synergistically increased by potassium ions, M-ctenitoxin-Cs1a (P83619), omega-ctenitoxin-Cs1a (P81694), and U1-ctenitoxin-Cs2a (P83919). Because of the disulfide knot strcuture, this neurotoxin is called a knottin (Schalle et al. 2001).
  Example: CstX-7 of Cupiennius salei [Animals (spiders)]
  Protein: P58604 - Toxin CSTX-9 - Cupiennius salei (American wandering spider) - Secreted

8.B.19.2.2  Peptide toxin, Cs1a omega ctenitoxin, of 74 aas from multicomponent venom. Contains a cystine knot structure and is therefore called a knottin (Kuhn-Nentwig et al. 2012). Double-knottin peptides from spider venom havebeen used to reveal aspects of the pharmacology of transmembrane channels (Agwa et al. 2018).
  Example: Cs1a toxin of Cupiennius salei [Animals (wandering spiders)]
  Protein: P81694 - Toxin CSTX-1 - Cupiennius salei (American wandering spider) - 1 TMS - Secreted

8.B.19.2.3  UT-Lycotoxin, Ls1t (LsTx-A35) of 107 aas. The disulfide knot defines it as a knottin. It is a member of the CsTx superfamily and the U1-lycotoxin family. This protein is processed to the mature form.
  Example: Ks1t of Lycosa (Aranea) singoriensis [Animals (spiders)]
  Protein: B6DCM4 - U1-lycotoxin-Ls1t - Lycosa singoriensis (Wolf spider) (Aranea singoriensis) - Secreted

8.B.19.2.4  Ω Lsp-IA (47aas) Ca2+ channel inhibitorSpidersΩ Lsp-IA of Geolycosa sp. (P85079)
  Protein: P85079 - Omega-lycotoxin-Am1a - Alopecosa marikovskyi (Wolf spider) (Lycosa kazakhstanicus) - 1 TMS - Secreted
  PMIDs: 17888477, 15590128
  Pfam: PF10530

8.B.19.2.5  Latartoxin 1b of 86 aas. It is further processed to the mature form. Belongs to the CsTx superfamily. The presence of disulfide through disulfide knot structually defines it as a 'knottin'.
  Example: Latartoxin 1b of Lachesana tarabaevi [Spiders]
  Protein: B3EWF3 - Latartoxin-1b - Lachesana tarabaevi (Spider) - Secreted

8.B.19.2.6  U2-Lycotoxin Ls1c of 105 aas; calcium channel impairing toxin. Also called LsTxM3.
  Example: U2 Lycotoxin Ls1c of Lycosa singoriensis [Animals]
  Protein: B6DD31 - U2-lycotoxin-Ls1c - Lycosa singoriensis (Wolf spider) (Aranea singoriensis) - Secreted

8.B.19.2.7  DELTA-miturgitoxin-Cp1b of 183 aas and 1 N-terminal TMS. It is a spider venom toxin that exhibits cytolytic activity by forming an α-helix across the membrane and is lethal to insect larvae (Vassilevski et al. 2010, Sachkova et al. 2014). It causes instant paralysis and death to larvae of the flesh fly (S. carnaria) at doses of 20 µg/g, and at doses of less than 10 µg/g, it causes reversible paralysis by causing stable and irreversible depolarization of fly muscle fibers while destabilizing the membrane (Vassilevski et al. 2010).
  Example: Toxin of Cheiracanthium punctorium (Yellow sac spider)
  Protein: C0HKG8 - DELTA-miturgitoxin-Cp1b - Cheiracanthium punctorium (Yellow sac spider) (Aranea punctoria) - 1 TMS - Secreted

8.B.19.2.8  ω-ctenitoxin-Pn3a of 116 aas and 1 N-terminal TMS. This toxin is a potent and practically irreversible antagonist of both Cav2.1/CACNA1A and Cav2.2/CACNA1B calcium channels, while it displays a partial and rapidly reversible block of Cav2.3/CACNA1E calcium channels and no effect on Cav3/CACNA1 calcium channels (Cassola et al. 1998). It also inhibits glutamate uptake from rat brain synaptosomes by an interaction between cysteines from both glutamate transporter and toxin (Reis et al. 1999). It blocks potassium-induced exocytosis of synaptic vesicles in brain cortical synaptosomes with an IC50 of 1.1 nM. In mice, induces rapid general flaccid paralysis followed by death in 10-30 minutes at dose levels of 5 µg per mouse. In rat brain, it inhibits glutamate release, neuronal death and loss of neurotransmission in the hippocampus resulting from ischemia (Pinheiro et al. 2009).
  Example: Ctenitoxin of Phoneutria nigriventer (Brazilian armed spider) (Ctenus nigriventer)
  Protein: P81790 - Omega-ctenitoxin-Pn3a - Phoneutria nigriventer (Brazilian armed spider) (Ctenus nigriventer) - 1 TMS - Secreted